Hydrogen sulfide biosynthesis in Synechococcus sp. (strain JA-3-3Ab) (Cyanobacteria bacterium Yellowstone A-Prime)

Class: Sulfur metabolism

Sub-pathway: sulfite from sulfate
Step 1 of 3: Sulfate adenylyltransferase, gene sat (CYA_1559), UniProt Q2JU97, EC 2.7.7.4
  sulfate + ATP + H(+) = adenosine 5'-phosphosulfate + diphosphate [RHEA:18133]
  Evidence for the pathway: by sequence model
Step 2 of 3: Adenylyl-sulfate kinase, gene cysC (CYA_1535), UniProt Q2JUC0, EC 2.7.1.25
  adenosine 5'-phosphosulfate + ATP = 3'-phosphoadenylyl sulfate + ADP + H(+) [RHEA:24152]
  Evidence for the pathway: by sequence model
